Oligomerization of connexins into connexons
Signed pathway graph from Reactome. Organism: Homo sapiens.

- Connexin 32 connexon is a complex of GJB1
- Connexin 43 connexon is a complex of GJA1
- Connexin 26:Connexin 32 connexon is a complex of GJB1, GJB2

Genes (3): GJA1, GJB1, GJB2